MNXR95539: Alkyl glycerol phosphate reductase

Reaction: NADP(+) + a 1-O-alkylglycerone 3-phosphate = NADPH + 1-alkyldihydroxyacetone phosphate
Not balanced or not checked.
Compounds:
- NADP(+) (MNXM5; chebi:58349), C21H25N7O17P3, charge -3, SMILES NC(=O)C1=CC=C[N+]([C@@H]2O[C@H](COP(=O)([O-])OP(=O)([O-])OC[C@H]3O[C@@H](N4C=NC5=C4N=CN=C5N)[C@H](OP(=O)([O-])[O-])[C@@H]3O)[C@@H](O)[C@H]2O)=C1
- a 1-O-alkylglycerone 3-phosphate (MNXM741068; chebi:73315), C3H4O6P*, charge -2, SMILES [*]OCC(=O)COP(=O)([O-])[O-]
- NADPH (MNXM738702; chebi:57783), C21H26N7O17P3, charge -4, SMILES NC(=O)C1=CN([C@@H]2O[C@H](COP(=O)([O-])OP(=O)([O-])OC[C@H]3O[C@@H](N4C=NC5=C4N=CN=C5N)[C@H](OP(=O)([O-])[O-])[C@@H]3O)[C@@H](O)[C@H]2O)C=CC1
- 1-alkyldihydroxyacetone phosphate (MNXM741070; biggM:akdhap_hs)

The same reaction in each source database:
- BiGG AGLPR (Alkyl glycerol phosphate reductase): Nicotinamide adenine dinucleotide phosphate + 1-alkylglycerol 3-phosphate (homo sapiens) = H+ + Nicotinamide adenine dinucleotide phosphate - reduced + 1-alkyldihydroxyacetone phosphate
